# hypothetical protein (PA3233)

Organism: Pseudomonas aeruginosa PAO1
Location: Cytoplasmic
Specific function: adenyl nucleotide binding, [protein-PII] uridylyltransferase activity

## Gene Ontology
Function: adenyl nucleotide binding; [protein-PII] uridylyltransferase activity